Complex: Lab-Grb2 complex, BCR stimulated
Organism: Mus musculus
Source: CORUM 5.0

Subunits:
1. Grb2
2. Lat2